Organism: Sinorhizobium medicae (strain WSM419) (Ensifer medicae)

Sub-pathway: (R)-pantoate from 3-methyl-2-oxobutanoate
Step 1 of 2: 3-methyl-2-oxobutanoate hydroxymethyltransferase, gene panB (Smed_2059), UniProt A6UB62, EC 2.1.2.11
  (6R)-5,10-methylene-5,6,7,8-tetrahydrofolate + 3-methyl-2-oxobutanoate + H2O = 2-dehydropantoate + (6S)-5,6,7,8-tetrahydrofolate [RHEA:11824]
  Cofactors: Mg(2+)
  Location: Cytoplasm
  Function: Catalyzes the reversible reaction in which hydroxymethyl group from 5,10-methylenetetrahydrofolate is transferred onto alpha-ketoisovalerate to form ketopantoate.
  Evidence for the pathway: by sequence model

Sub-pathway: (R)-pantothenate from (R)-pantoate and beta-alanine
Step 1 of 1: Pantothenate synthetase, gene panC (Smed_2060), UniProt A6UB63, EC 6.3.2.1
  (R)-pantoate + beta-alanine + ATP = (R)-pantothenate + AMP + diphosphate + H(+) [RHEA:10912]
  Location: Cytoplasm
  Evidence for the pathway: by sequence model

Pathway: (R)-pantothenate biosynthesis (cofactor biosynthesis) in Sinorhizobium medicae (strain WSM419) (Ensifer medicae).
